Pathway figure: Implanting keloid tissues into nude mice to make the modeling process more intuitive and easier to understand
Paper: Circular RNA CircCOL5A1 Sponges the MiR-7-5p/Epac1 Axis to Promote the Progression of Keloids Through Regulating PI3K/Akt Signaling Pathway. Wenchang Lv, et al. Front Cell Dev Biol. 2021;9:626027. PMC7859531, F1

Caption: Schematic illustration of implanting keloid tissues into nude mice to make the modeling process more intuitive and easier to understand.
